1,4-beta-D-Mannan (cpd12120) in ModelSEED biochemistry

formula C6H10O5R2, charge 0, mass 164.0

KEGG C02492

Consumed in:
- H2O + 1,4-beta-D-Mannan <=> 2 D-Mannose (rxn15182, EC 3.2.1.25, 3.2.1.78)
- H2O + 1,4-beta-D-Mannan <=> 2 alpha-D-Mannose (rxn15183, EC 3.2.1.25)
- H2O + 1,4-beta-D-Mannan <=> 2 beta-D-Mannose (rxn15184, EC 3.2.1.25)